Target: FOXR2
Organism: Homo sapiens
Identifier: Q6PJQ5
Protein name: Forkhead box protein R2

Regulation collected from pathway and interaction resources:
- hsa-miR-1252-3p targets the mRNA of FOXR2 [miRTarBase; PMID 31945729]
- hsa-miR-1252-5p targets the mRNA of FOXR2 [miRTarBase; PMID 31945729]
- Binding partners, no direction known: PEF1 [HuRI, IntAct; PMID 25416956, 31515488, 32296183]

Intercellular roles and location: intracellular